Possible Homo sapiens genes, matched automatically to the figure's text: ADAR, TLR3, TLR7, MYD88, MAVS, TBK1, IL1B, IRF3, IRF7, IRF9

Caption: Intracellular detection of viral RNA by PRRs and activation of the innate immune response. The three classes of PRRs responsible for detection of viral RNA are the TLRs, the RLRs, and the NLRs. In the endosome viral ssRNA is detected by TLR7 whereas viral dsRNA is recognized by TLR3. TLR7 recruits the signaling adaptor MyD88 whereas TLR3 associates TRIF. MyD88 elicits the production of type I IFNs through the direct activation of IRF7. TRIF activates the TRAF family member-associated TANK and IKKε both of which undergo phosphorylation to activate both IRF3 and IRF7. Both IRF3 and IRF7 form homodimers which translocate to the nucleus leading to the induction of type I IFN. At the same time, both TRIF and MyD88 activate IKK. The IKK complex triggers the release and translocation of NF-κB to the nucleus leading to the production of pro-inflammatory cytokines. In the cytoplasm, short dsRNA with 5'triphospahte ends is detected by RIG-I and long dsRNA is sensed by MDA5. Activation of RIG-I and MDA5 results in the recruitment of MAVS via CARD domain interactions. MAVS dependent signaling causes the translocation of the transcription factors IRF3 and NF-κB for the induction of type I IFN and pro-inflammatory cytokines respectively. The inflammasome is activated by dsRNA via NALP3-dependent signaling pathway. NALP3 together with ASC recruit pro-caspase-1 which in turn undergoes auto-cleavage to produce caspase-1. Activation of caspase-1 is required for the cleavage of pro-IL-1β and pro-IL-18, and subsequent secretion of the proinflammatory cytokines IL-1β and IL-18, respectively. ADAR1p150 edits dsRNA within the cytoplasm and is induced by IFN.
Paper: New Insights into the Biological Role of Mammalian ADARs; the RNA Editing Proteins. Niamh Mannion, et al. Biomolecules. 2015 Dec;5(4):2338-2362. PMC4693238, Figure 3
Pathway figure: Intracellular detection of viral RNA by PRRs and activation of the innate immune response
